Signaling pathways and intervention therapies in sepsis
Signaling pathways and intervention therapies in sepsis. Yun-yu Zhang, et al. Signal Transduct Target Ther. 2021;6:407. PMC8613465, F2

Stress signaling and cell homeostasis. Intracellularly, oxidative stress-mediated redox state is pivotal to maintain host cell survival and homeostasis via cross-talks with inflammasome, cell death pathways, and stress-responsive proteins. Mitochondria-derived ROS and mtDNA provide stimuli for upregulation of JAK-STAT pathway and inhibition of HDAC1, which is required for hyperacetylation and cytosolic translocation of HMBG1. In the presence of pathogenic stimuli, substantial release of all thiol-reduced HMGB1 by exosomes serve as inflammatory mediators that marked the prelude of sepsis. This redox form interacts with AIM2 and dsDNA to initiate inflammasome activation and caspase-1-mediated responses, which serve as pre-requisite for autophagy/mitophagy induction via beclin1-mediated pathways. Besides, prolonged oxidative stress oxidize HMGB1 into the disulfide form, which is potent to displace Bcl2 from its association with beclin1, allowing autophagy initiation and removal of hazardous oxidative stress stimulus. Interaction of beclin-1 with PINK/Parkin further facilitate mitochondria priming and autophagosome formation, which subsequently interact with lysosome to induce mitophagy. Autophagy and mitophagy are essential mechanisms to regulate innate immune response and prevent stress-induced injuries. During systemic inflammation context (sepsis), failure to initiate protective autophagy/mitophagy might result in profound cell stress signaling and deleterious pro-inflammatory cell deaths. HDAC1 histone deacetylase 1, Bcl-2 B cell lymphoma-2, GSDMD gasdermin D, SESN2 sestrin 2, PINK PTEN-induced putative kinase 1, LC3 microtubule-associated protein 1A/1B-light chain 3

Automatic matches of the figure's words to Homo sapiens gene names (unchecked): TLR4, HMGB1, GSDMD, AIM2, HDAC1, SESN2, PINK1, MTOR
Automatic matches of the figure's words to Mus musculus gene names (unchecked): Tlr4, Hmgb1, Gsdmd, Aim2, Hdac1, Sesn2, Pink1, Mtor
